An enzyme class
Reactions measured:
- Protein N-phosphohistidine + D-Glucose <-> alpha-D-Glucose 6-phosphate + Protein histidine
- Protein N-phosphohistidine + Glucose <-> Protein histidine + Glucose 6-phosphate
- Protein N-phosphohistidine + 2-Deoxyglucose <-> Protein histidine + 2-Deoxyglucose 6-phosphate
- Protein N-phosphohistidine + alpha-Methyl-D-glucopyranoside <-> Protein histidine + alpha-Methyl-D-glucopyranoside 6-phosphate

EC 2.7.1.199, protein-Npi-phosphohistidine---D-glucose phosphotransferase (SABIO-RK enzyme)
Other names: D-glucose PTS permease
Class: Transferases > Transferring phosphorous-containing groups > Phosphotransferases with an alcohol group as acceptor